Relations of Homo sapiens MMP24OS in Comparative Toxicogenomics Database, through Pathway Commons

MMP24OS is affected by aristolochic acid A [PMID 33212167]; diuron [PMID 35967413]; doxorubicin [PMID 29803840]; propofol [PMID 35238236].